MNXR203748: reaction in the MetaNetX namespace

Reaction: (-)-FR901483 + 2 H(+) + ADP = (1S,3S,6S,7S,8S,9S)-6-[(4-methoxyphenyl)methyl]-3-(methylamino)-5-azatricyclo[6.3.1.0(1,5)]dodecane-7,9-diol + ATP
Mass and charge balanced.
Compounds:
- (-)-FR901483 (MNXM1412640; chebi:233173), C20H29N2O6P, charge -2, SMILES CN[C@@H]1CN2[C@@H](CC3=CC=C(OC)C=C3)[C@@H](O)[C@H]3C[C@@]2(CC[C@@H]3OP(=O)([O-])[O-])C1
- H(+) (MNXM1; mnx:PROTON), H, charge 1, SMILES [H+]
- ADP (MNXM40333; chebi:456216), C10H12N5O10P2, charge -3, SMILES NC1=NC=NC2=C1N=CN2[C@@H]1O[C@H](COP(=O)([O-])OP(=O)([O-])[O-])[C@@H](O)[C@H]1O
- (1S,3S,6S,7S,8S,9S)-6-[(4-methoxyphenyl)methyl]-3-(methylamino)-5-azatricyclo[6.3.1.0(1,5)]dodecane-7,9-diol (MNXM1412649; chebi:233182), C20H31N2O3, charge 1, SMILES C[NH2+][C@@H]1CN2[C@@H](CC3=CC=C(OC)C=C3)[C@@H](O)[C@H]3C[C@@]2(CC[C@@H]3O)C1
- ATP (MNXM3; chebi:30616), C10H12N5O13P3, charge -4, SMILES NC1=NC=NC2=C1N=CN2[C@@H]1O[C@H](COP(=O)([O-])OP(=O)([O-])OP(=O)([O-])[O-])[C@@H](O)[C@H]1O

The same reaction in each source database:
- Rhea 83615: (1S,3S,6S,7S,8S,9S)-6-[(4-methoxyphenyl)methyl]-3-(methylamino)-5-azatricyclo[6.3.1.0(1,5)]dodecane-7,9-diol + ATP = (-)-FR901483 + ADP + 2 H(+)
